Glycan: UDP-N-acetyl-D-galactosamine
KEGG glycan G10611
Also called: UDP-N-acetylgalactosamine; (UDP-GalNAc)1

[Properties]
* Composition: (UDP-GalNAc)1

[Reactions]
* UDP-N-acetyl-D-galactosamine + [Protein]-L-serine <=> UDP + Tn antigen (R05907, EC 2.4.1.41)
* UDP-N-acetyl-D-galactosamine + G00157 <=> UDP + G00158 (R05929, EC 2.4.1.174)
* UDP-N-acetyl-D-galactosamine + G00159 <=> UDP + G00160 (R05932, EC 2.4.1.175)
* UDP-N-acetyl-D-galactosamine + G00180 <=> UDP + G00161 (R05934, EC 2.4.1.175)
* UDP-N-acetyl-D-galactosamine + Lactosylceramide <=> UDP + GA2 (R05938, EC 2.4.1.92)
* UDP-N-acetyl-D-galactosamine + GM3 <=> UDP + GM2 (R05939, EC 2.4.1.92)
* UDP-N-acetyl-D-galactosamine + GD3 <=> UDP + GD2 (R05946, EC 2.4.1.92)
* UDP-N-acetyl-D-galactosamine + GT3 <=> UDP + GT2 (R05952, EC 2.4.1.92)
* UDP-N-acetyl-D-galactosamine + Globotriaosylceramide <=> UDP + Globoside (R05962, EC 2.4.1.79)
* UDP-N-acetyl-D-galactosamine + Globoside <=> UDP + Forssman antigen (R05965, EC 2.4.1.88)
* UDP-N-acetyl-D-galactosamine + GM3 <=> UDP + G00176 (R06011, EC 2.4.1.-)
* UDP-N-acetyl-D-galactosamine + IV2Fuc-Lc4Cer <=> UDP + Type IA glycolipid (R06167, EC 2.4.1.40)
* UDP-N-acetyl-D-galactosamine + IV2Fuc-nLc4Cer <=> UDP + Type II A antigen (R06187, EC 2.4.1.40)
* UDP-N-acetyl-D-galactosamine + G00074 <=> UDP + Type IIIAb (R06191, EC 2.4.1.40)
* UDP-N-acetyl-D-galactosamine + VI2Fuc-nLc6 <=> UDP + G00072 (R06193, EC 2.4.1.40)
* UDP-N-acetyl-D-galactosamine + Type IIIH glycolipid <=> UDP + Type IIIA glycolipid (R06197, EC 2.4.1.40)
* UDP-N-acetyl-D-galactosamine + Sda antigen - related compound <=> UDP + Sda antigen (R07609, EC 2.4.1.165, 2.4.1.-)
* UDP-N-acetyl-D-galactosamine + G00388 <=> UDP + G05309 (R07610, EC 2.4.1.244)
* UDP-N-acetyl-D-galactosamine + G05309 <=> UDP + G00704 (R07611, EC 2.4.1.244)
* UDP-N-acetyl-D-galactosamine + G00025 <=> UDP + G13023 (R07614, EC 2.4.1.313)
* UDP-N-acetyl-D-galactosamine + G01977 <=> UDP + G13024 (R07615, EC 2.4.1.-)
* UDP-N-acetyl-D-galactosamine + G01941 <=> UDP + G13025 (R07616, EC 2.4.1.-)

[Pathways]
* Mucin type O-glycan biosynthesis (map00512)
* Teichoic acid biosynthesis (map00552)
* Metabolic pathways (map01100)

[Modules]
* O-glycan biosynthesis, mucin type core (M00056)

[Comment]
* Same as: C00203
